DAB2: pathway-derived functional interactions
Reactome functional interaction network. Organism: Homo sapiens.

- DAB2 acts on [activation] SMAD2, SMAD3.
- DAB2 is acted on by [expression control] CEBPB, EP300, FOS, JUN, JUND, MAX, SPI1.
- DAB2 is functionally linked, without direction, to [same complex, shared input] AAK1, ACTR2, ACTR3, AMPH, AP2A1, AP2A2, AP2B1, AP2M1, AP2S1, APOB, ARPC1A, ARPC2, ARPC3, ARPC4, ARPC5, BIN1, CLTA, CLTB, CLTC, CLTCL1, CTTN, DNAJC6, DNM2, EPS15, FCHO1, FCHO2, FNBP1, FNBP1L, GAK, GAPVD1, HIP1, HIP1R, HSPA8, ITSN1, LDLR, LRP2, MYO6, NECAP1, OCRL, PACSIN2, PIK3C2A, RAB5A, REPS1, SGIP1, SH3GL2, SNX9, SYNJ1, SYNJ2, TRIP10, WASL.
- DAB2 is functionally linked, without direction, to [same complex] TGFBR1, TGFBR2.